KSHV protein K12
KEGG ortholog K21656
Symbol: K12

[Pathways]
* Kaposi sarcoma-associated herpesvirus infection (map05167)
* Viral carcinogenesis (map05203)

[Networks]
* Kaposi sarcoma-associated herpesvirus (KSHV) (nt06164)
* Other MAPK signaling (cancer) (nt06211)
* KSHV Kaposin B to p38 signaling pathway (N00187)

[Functional classification]
* KEGG Orthology (KO) > Brite Hierarchies > Viral protein families > Viral proteins
* Viral proteins > dsDNA viruses > Kaposi's sarcoma-associated herpesvirus (Human herpesvirus 8)

[References]
* Gandy SZ et al. RNA editing of the human herpesvirus 8 kaposin transcript eliminates its transforming activity and is induced during lytic replication. J Virol 81:13544-51 (2007) doi:10.1128/JVI.01521-07
